MNXR197619: reaction in the MetaNetX namespace

Reaction: S-adenosyl-L-homocysteine (MNXM1102167) + Premithramycinone (MNXM1370633) + H(+) (MNXM1) = S-adenosyl-L-methionine (MNXM1363767) + 4-demethylpremithracinone (MNXM1372566)
Mass and charge balanced.
Compounds:
- S-adenosyl-L-homocysteine (MNXM1102167; chebi:57856), C14H20N6O5S, charge 0, SMILES NC1=NC=NC2=C1N=CN2[C@@H]1O[C@H](CSCC[C@H]([NH3+])C(=O)[O-])[C@@H](O)[C@H]1O
- Premithramycinone (MNXM1370633; chebi:32051), C21H18O9, charge 0, SMILES CO[C@@H]1C(O)=C(C(C)=O)C(=O)[C@@]2(O)C(=O)C3=C(O)C4=C(O)C=C(O)C=C4C=C3C[C@@H]12
- H(+) (MNXM1; mnx:PROTON), H, charge 1, SMILES [H+]
- S-adenosyl-L-methionine (MNXM1363767; chebi:59789), C15H23N6O5S, charge 1, SMILES C[S+](CC[C@H]([NH3+])C(=O)[O-])C[C@H]1O[C@@H](N2C=NC3=C2N=CN=C3N)[C@H](O)[C@@H]1O
- 4-demethylpremithracinone (MNXM1372566; metacycM:CPD-14360), C20H16O9, charge 0, SMILES CC(=O)C1=C(O)[C@@H](O)[C@@H]2C=C3C=C4C=C(O)C=C(O)C4=C(O)C3=C(O)[C@]2(O)C1=O
EC numbers: 2.1.1

The same reaction in each source database:
- MetaCyc RXN-13390: S-adenosyl-L-methionine + 4-demethylpremithracinone => premithracinone + S-adenosyl-L-homocysteine + H+
